CIT1 (SGD:S000005284)
GO-CAM causal activity model. Organism: Saccharomyces cerevisiae S288C.

Annotated activities:
- CIT1 has citrate synthase activity [PMID 17570335]
- CIT1 acts in acetyl-CoA catabolic process [PMID 17570335]
- CIT1 acts in citrate metabolic process [PMID 12913175]
Other statements:
- CIT1 (located in mitochondrion) [PMID 24769239]